rhto: Reactions with no subsystem (part 9 of 20)
Organism: Rhodotorula toruloides
2946 reactions and 324 genes.

1284. CL (1-18:3, 2-18:3, 3-18:0, 4-18:1) phospholipase (3-position), mitochondrial membrane (t_0592)
   cardiolipin (1-18:3, 2-18:3, 3-18:0, 4-18:1) + H2O => monolysocardiolipin (1-18:3, 2-18:3, 4-18:1) + H+ + stearate  (mitochondrial membrane)

1285. cardiolipin (1-18:3, 2-18:3, 3-18:0, 4-18:1) SLIME rxn (t_1635)
   cardiolipin (1-18:3, 2-18:3, 3-18:0, 4-18:1) [mitochondrial membrane] => 0.55686 C18:3 chain [cytoplasm] + 1.4519 cardiolipin backbone [mitochondrial membrane] + 0.28448 C18:0 chain [cytoplasm] + 0.28246 C18:1 chain [cytoplasm]

1286. phosphatidylglycerolphosphate synthase (1-18:1, 2-18:1), mitochondrial membrane (t_0444)
   CDP-diacylglycerol (1-18:1, 2-18:1) + glycerol 3-phosphate => 3-(3-sn-phosphatidyl)-sn-glycerol 1-phosphate (1-18:1, 2-18:1) + H+ + CMP  (mitochondrial membrane)
   Genes: RHTO_04998

1287. PGP phosphatase (1-18:1, 2-18:1), mitochondrial membrane (t_0456)
   3-(3-sn-phosphatidyl)-sn-glycerol 1-phosphate (1-18:1, 2-18:1) + H2O => phosphatidylglycerol (1-18:1, 2-18:1) + phosphate  (mitochondrial membrane)
   Genes: RHTO_07538

1288. CL synthase (1-18:1, 2-18:1, 3-18:1, 4-18:1), mitochondrial membrane (t_0487)
   CDP-diacylglycerol (1-18:1, 2-18:1) + phosphatidylglycerol (1-18:1, 2-18:1) => cardiolipin (1-18:1, 2-18:1, 3-18:1, 4-18:1) + H+ + CMP  (mitochondrial membrane)
   Genes: RHTO_02172

1289. CL (1-18:1, 2-18:1, 3-18:1, 4-18:1) phospholipase (1-position), mitochondrial membrane (t_0540)
   cardiolipin (1-18:1, 2-18:1, 3-18:1, 4-18:1) + H2O => monolysocardiolipin (2-18:1, 3-18:1, 4-18:1) + oleate + H+  (mitochondrial membrane)

1290. CL (1-18:1, 2-18:1, 3-18:1, 4-18:1) phospholipase (3-position), mitochondrial membrane (t_0593)
   cardiolipin (1-18:1, 2-18:1, 3-18:1, 4-18:1) + H2O => oleate + monolysocardiolipin (1-18:1, 2-18:1, 4-18:1) + H+  (mitochondrial membrane)

1291. cardiolipin (1-18:1, 2-18:1, 3-18:1, 4-18:1) SLIME rxn (t_1611)
   cardiolipin (1-18:1, 2-18:1, 3-18:1, 4-18:1) [mitochondrial membrane] => 1.458 cardiolipin backbone [mitochondrial membrane] + 1.1298 C18:1 chain [cytoplasm]

1292. CL synthase (1-18:2, 2-18:1, 3-18:1, 4-18:1), mitochondrial membrane (t_0488)
   CDP-diacylglycerol (1-18:2, 2-18:1) + phosphatidylglycerol (1-18:1, 2-18:1) => cardiolipin (1-18:2, 2-18:1, 3-18:1, 4-18:1) + H+ + CMP  (mitochondrial membrane)
   Genes: RHTO_02172

1293. CL (1-18:2, 2-18:1, 3-18:1, 4-18:1) phospholipase (1-position), mitochondrial membrane (t_0541)
   cardiolipin (1-18:2, 2-18:1, 3-18:1, 4-18:1) + H2O => linoleate + monolysocardiolipin (2-18:1, 3-18:1, 4-18:1) + H+  (mitochondrial membrane)

1294. CL (1-18:2, 2-18:1, 3-18:1, 4-18:1) phospholipase (3-position), mitochondrial membrane (t_0594)
   cardiolipin (1-18:2, 2-18:1, 3-18:1, 4-18:1) + H2O => oleate + monolysocardiolipin (1-18:2, 2-18:1, 4-18:1) + H+  (mitochondrial membrane)

1295. cardiolipin (1-18:2, 2-18:1, 3-18:1, 4-18:1) SLIME rxn (t_1614)
   cardiolipin (1-18:2, 2-18:1, 3-18:1, 4-18:1) [mitochondrial membrane] => 0.28044 C18:2 chain [cytoplasm] + 1.456 cardiolipin backbone [mitochondrial membrane] + 0.84738 C18:1 chain [cytoplasm]

1296. CL synthase (1-18:3, 2-18:1, 3-18:1, 4-18:1), mitochondrial membrane (t_0489)
   CDP-diacylglycerol (1-18:3, 2-18:1) + phosphatidylglycerol (1-18:1, 2-18:1) => cardiolipin (1-18:3, 2-18:1, 3-18:1, 4-18:1) + H+ + CMP  (mitochondrial membrane)
   Genes: RHTO_02172

1297. CL (1-18:3, 2-18:1, 3-18:1, 4-18:1) phospholipase (1-position), mitochondrial membrane (t_0542)
   cardiolipin (1-18:3, 2-18:1, 3-18:1, 4-18:1) + H2O => linolenate + monolysocardiolipin (2-18:1, 3-18:1, 4-18:1) + H+  (mitochondrial membrane)

1298. CL (1-18:3, 2-18:1, 3-18:1, 4-18:1) phospholipase (3-position), mitochondrial membrane (t_0595)
   cardiolipin (1-18:3, 2-18:1, 3-18:1, 4-18:1) + H2O => oleate + monolysocardiolipin (1-18:3, 2-18:1, 4-18:1) + H+  (mitochondrial membrane)

1299. cardiolipin (1-18:3, 2-18:1, 3-18:1, 4-18:1) SLIME rxn (t_1624)
   cardiolipin (1-18:3, 2-18:1, 3-18:1, 4-18:1) [mitochondrial membrane] => 0.27843 C18:3 chain [cytoplasm] + 1.454 cardiolipin backbone [mitochondrial membrane] + 0.84738 C18:1 chain [cytoplasm]

1300. CL synthase (1-18:2, 2-18:2, 3-18:1, 4-18:1), mitochondrial membrane (t_0490)
   CDP-diacylglycerol (1-18:2, 2-18:2) + phosphatidylglycerol (1-18:1, 2-18:1) => cardiolipin (1-18:2, 2-18:2, 3-18:1, 4-18:1) + H+ + CMP  (mitochondrial membrane)
   Genes: RHTO_02172

1301. CL (1-18:2, 2-18:2, 3-18:1, 4-18:1) phospholipase (1-position), mitochondrial membrane (t_0543)
   cardiolipin (1-18:2, 2-18:2, 3-18:1, 4-18:1) + H2O => linoleate + monolysocardiolipin (2-18:2, 3-18:1, 4-18:1) + H+  (mitochondrial membrane)

1302. CL (1-18:2, 2-18:2, 3-18:1, 4-18:1) phospholipase (3-position), mitochondrial membrane (t_0596)
   cardiolipin (1-18:2, 2-18:2, 3-18:1, 4-18:1) + H2O => oleate + monolysocardiolipin (1-18:2, 2-18:2, 4-18:1) + H+  (mitochondrial membrane)

1303. cardiolipin (1-18:2, 2-18:2, 3-18:1, 4-18:1) SLIME rxn (t_1619)
   cardiolipin (1-18:2, 2-18:2, 3-18:1, 4-18:1) [mitochondrial membrane] => 0.56088 C18:2 chain [cytoplasm] + 1.4539 cardiolipin backbone [mitochondrial membrane] + 0.56492 C18:1 chain [cytoplasm]

1304. CL synthase (1-18:3, 2-18:2, 3-18:1, 4-18:1), mitochondrial membrane (t_0491)
   CDP-diacylglycerol (1-18:3, 2-18:2) + phosphatidylglycerol (1-18:1, 2-18:1) => cardiolipin (1-18:3, 2-18:2, 3-18:1, 4-18:1) + H+ + CMP  (mitochondrial membrane)
   Genes: RHTO_02172

1305. CL (1-18:3, 2-18:2, 3-18:1, 4-18:1) phospholipase (1-position), mitochondrial membrane (t_0544)
   cardiolipin (1-18:3, 2-18:2, 3-18:1, 4-18:1) + H2O => linolenate + monolysocardiolipin (2-18:2, 3-18:1, 4-18:1) + H+  (mitochondrial membrane)

1306. CL (1-18:3, 2-18:2, 3-18:1, 4-18:1) phospholipase (3-position), mitochondrial membrane (t_0597)
   cardiolipin (1-18:3, 2-18:2, 3-18:1, 4-18:1) + H2O => oleate + monolysocardiolipin (1-18:3, 2-18:2, 4-18:1) + H+  (mitochondrial membrane)

1307. cardiolipin (1-18:3, 2-18:2, 3-18:1, 4-18:1) SLIME rxn (t_1629)
   cardiolipin (1-18:3, 2-18:2, 3-18:1, 4-18:1) [mitochondrial membrane] => 0.28044 C18:2 chain [cytoplasm] + 0.27843 C18:3 chain [cytoplasm] + 1.4519 cardiolipin backbone [mitochondrial membrane] + 0.56492 C18:1 chain [cytoplasm]

1308. CL synthase (1-18:3, 2-18:3, 3-18:1, 4-18:1), mitochondrial membrane (t_0492)
   CDP-diacylglycerol (1-18:3, 2-18:3) + phosphatidylglycerol (1-18:1, 2-18:1) => cardiolipin (1-18:3, 2-18:3, 3-18:1, 4-18:1) + H+ + CMP  (mitochondrial membrane)
   Genes: RHTO_02172

1309. CL (1-18:3, 2-18:3, 3-18:1, 4-18:1) phospholipase (1-position), mitochondrial membrane (t_0545)
   cardiolipin (1-18:3, 2-18:3, 3-18:1, 4-18:1) + H2O => linolenate + monolysocardiolipin (2-18:3, 3-18:1, 4-18:1) + H+  (mitochondrial membrane)

1310. CL (1-18:3, 2-18:3, 3-18:1, 4-18:1) phospholipase (3-position), mitochondrial membrane (t_0598)
   cardiolipin (1-18:3, 2-18:3, 3-18:1, 4-18:1) + H2O => oleate + monolysocardiolipin (1-18:3, 2-18:3, 4-18:1) + H+  (mitochondrial membrane)

1311. cardiolipin (1-18:3, 2-18:3, 3-18:1, 4-18:1) SLIME rxn (t_1638)
   cardiolipin (1-18:3, 2-18:3, 3-18:1, 4-18:1) [mitochondrial membrane] => 0.55686 C18:3 chain [cytoplasm] + 1.4499 cardiolipin backbone [mitochondrial membrane] + 0.56492 C18:1 chain [cytoplasm]

1312. phosphatidylglycerolphosphate synthase (1-18:2, 2-18:1), mitochondrial membrane (t_0445)
   CDP-diacylglycerol (1-18:2, 2-18:1) + glycerol 3-phosphate => 3-(3-sn-phosphatidyl)-sn-glycerol 1-phosphate (1-18:2, 2-18:1) + H+ + CMP  (mitochondrial membrane)
   Genes: RHTO_04998

1313. PGP phosphatase (1-18:2, 2-18:1), mitochondrial membrane (t_0457)
   3-(3-sn-phosphatidyl)-sn-glycerol 1-phosphate (1-18:2, 2-18:1) + H2O => phosphatidylglycerol (1-18:2, 2-18:1) + phosphate  (mitochondrial membrane)
   Genes: RHTO_07538

1314. CL synthase (1-18:2, 2-18:2, 3-18:2, 4-18:1), mitochondrial membrane (t_0493)
   CDP-diacylglycerol (1-18:2, 2-18:2) + phosphatidylglycerol (1-18:2, 2-18:1) => cardiolipin (1-18:2, 2-18:2, 3-18:2, 4-18:1) + H+ + CMP  (mitochondrial membrane)
   Genes: RHTO_02172

1315. CL (1-18:2, 2-18:2, 3-18:2, 4-18:1) phospholipase (1-position), mitochondrial membrane (t_0546)
   cardiolipin (1-18:2, 2-18:2, 3-18:2, 4-18:1) + H2O => linoleate + monolysocardiolipin (2-18:2, 3-18:2, 4-18:1) + H+  (mitochondrial membrane)

1316. CL (1-18:2, 2-18:2, 3-18:2, 4-18:1) phospholipase (3-position), mitochondrial membrane (t_0599)
   cardiolipin (1-18:2, 2-18:2, 3-18:2, 4-18:1) + H2O => linoleate + monolysocardiolipin (1-18:2, 2-18:2, 4-18:1) + H+  (mitochondrial membrane)

1317. cardiolipin (1-18:2, 2-18:2, 3-18:2, 4-18:1) SLIME rxn (t_1620)
   cardiolipin (1-18:2, 2-18:2, 3-18:2, 4-18:1) [mitochondrial membrane] => 0.84132 C18:2 chain [cytoplasm] + 1.4519 cardiolipin backbone [mitochondrial membrane] + 0.28246 C18:1 chain [cytoplasm]

1318. CL synthase (1-18:3, 2-18:2, 3-18:2, 4-18:1), mitochondrial membrane (t_0494)
   CDP-diacylglycerol (1-18:3, 2-18:2) + phosphatidylglycerol (1-18:2, 2-18:1) => cardiolipin (1-18:3, 2-18:2, 3-18:2, 4-18:1) + H+ + CMP  (mitochondrial membrane)
   Genes: RHTO_02172

1319. CL (1-18:3, 2-18:2, 3-18:2, 4-18:1) phospholipase (1-position), mitochondrial membrane (t_0547)
   cardiolipin (1-18:3, 2-18:2, 3-18:2, 4-18:1) + H2O => linolenate + monolysocardiolipin (2-18:2, 3-18:2, 4-18:1) + H+  (mitochondrial membrane)

1320. CL (1-18:3, 2-18:2, 3-18:2, 4-18:1) phospholipase (3-position), mitochondrial membrane (t_0600)
   cardiolipin (1-18:3, 2-18:2, 3-18:2, 4-18:1) + H2O => linoleate + monolysocardiolipin (1-18:3, 2-18:2, 4-18:1) + H+  (mitochondrial membrane)

1321. cardiolipin (1-18:3, 2-18:2, 3-18:2, 4-18:1) SLIME rxn (t_1630)
   cardiolipin (1-18:3, 2-18:2, 3-18:2, 4-18:1) [mitochondrial membrane] => 0.56088 C18:2 chain [cytoplasm] + 0.27843 C18:3 chain [cytoplasm] + 1.4499 cardiolipin backbone [mitochondrial membrane] + 0.28246 C18:1 chain [cytoplasm]

1322. CL synthase (1-18:3, 2-18:3, 3-18:2, 4-18:1), mitochondrial membrane (t_0495)
   CDP-diacylglycerol (1-18:3, 2-18:3) + phosphatidylglycerol (1-18:2, 2-18:1) => cardiolipin (1-18:3, 2-18:3, 3-18:2, 4-18:1) + H+ + CMP  (mitochondrial membrane)
   Genes: RHTO_02172

1323. CL (1-18:3, 2-18:3, 3-18:2, 4-18:1) phospholipase (1-position), mitochondrial membrane (t_0548)
   cardiolipin (1-18:3, 2-18:3, 3-18:2, 4-18:1) + H2O => linolenate + monolysocardiolipin (2-18:3, 3-18:2, 4-18:1) + H+  (mitochondrial membrane)

1324. CL (1-18:3, 2-18:3, 3-18:2, 4-18:1) phospholipase (3-position), mitochondrial membrane (t_0601)
   cardiolipin (1-18:3, 2-18:3, 3-18:2, 4-18:1) + H2O => linoleate + monolysocardiolipin (1-18:3, 2-18:3, 4-18:1) + H+  (mitochondrial membrane)

1325. cardiolipin (1-18:3, 2-18:3, 3-18:2, 4-18:1) SLIME rxn (t_1639)
   cardiolipin (1-18:3, 2-18:3, 3-18:2, 4-18:1) [mitochondrial membrane] => 0.28044 C18:2 chain [cytoplasm] + 0.55686 C18:3 chain [cytoplasm] + 1.4479 cardiolipin backbone [mitochondrial membrane] + 0.28246 C18:1 chain [cytoplasm]

1326. phosphatidylglycerolphosphate synthase (1-18:3, 2-18:1), mitochondrial membrane (t_0446)
   CDP-diacylglycerol (1-18:3, 2-18:1) + glycerol 3-phosphate => 3-(3-sn-phosphatidyl)-sn-glycerol 1-phosphate (1-18:3, 2-18:1) + H+ + CMP  (mitochondrial membrane)
   Genes: RHTO_04998

1327. PGP phosphatase (1-18:3, 2-18:1), mitochondrial membrane (t_0458)
   3-(3-sn-phosphatidyl)-sn-glycerol 1-phosphate (1-18:3, 2-18:1) + H2O => phosphatidylglycerol (1-18:3, 2-18:1) + phosphate  (mitochondrial membrane)
   Genes: RHTO_07538

1328. CL synthase (1-18:3, 2-18:3, 3-18:3, 4-18:1), mitochondrial membrane (t_0496)
   CDP-diacylglycerol (1-18:3, 2-18:3) + phosphatidylglycerol (1-18:3, 2-18:1) => cardiolipin (1-18:3, 2-18:3, 3-18:3, 4-18:1) + H+ + CMP  (mitochondrial membrane)
   Genes: RHTO_02172

1329. CL (1-18:3, 2-18:3, 3-18:3, 4-18:1) phospholipase (1-position), mitochondrial membrane (t_0549)
   cardiolipin (1-18:3, 2-18:3, 3-18:3, 4-18:1) + H2O => linolenate + monolysocardiolipin (2-18:3, 3-18:3, 4-18:1) + H+  (mitochondrial membrane)

1330. CL (1-18:3, 2-18:3, 3-18:3, 4-18:1) phospholipase (3-position), mitochondrial membrane (t_0602)
   cardiolipin (1-18:3, 2-18:3, 3-18:3, 4-18:1) + H2O => linolenate + monolysocardiolipin (1-18:3, 2-18:3, 4-18:1) + H+  (mitochondrial membrane)

1331. cardiolipin (1-18:3, 2-18:3, 3-18:3, 4-18:1) SLIME rxn (t_1641)
   cardiolipin (1-18:3, 2-18:3, 3-18:3, 4-18:1) [mitochondrial membrane] => 0.83529 C18:3 chain [cytoplasm] + 1.4459 cardiolipin backbone [mitochondrial membrane] + 0.28246 C18:1 chain [cytoplasm]

1332. phosphatidylglycerolphosphate synthase (1-16:0, 2-18:2), mitochondrial membrane (t_0447)
   CDP-diacylglycerol (1-16:0, 2-18:2) + glycerol 3-phosphate => 3-(3-sn-phosphatidyl)-sn-glycerol 1-phosphate (1-16:0, 2-18:2) + H+ + CMP  (mitochondrial membrane)
   Genes: RHTO_04998

1333. PGP phosphatase (1-16:0, 2-18:2), mitochondrial membrane (t_0459)
   3-(3-sn-phosphatidyl)-sn-glycerol 1-phosphate (1-16:0, 2-18:2) + H2O => phosphatidylglycerol (1-16:0, 2-18:2) + phosphate  (mitochondrial membrane)
   Genes: RHTO_07538

1334. CL synthase (1-16:0, 2-18:2, 3-16:0, 4-18:2), mitochondrial membrane (t_0497)
   CDP-diacylglycerol (1-16:0, 2-18:2) + phosphatidylglycerol (1-16:0, 2-18:2) => cardiolipin (1-16:0, 2-18:2, 3-16:0, 4-18:2) + H+ + CMP  (mitochondrial membrane)
   Genes: RHTO_02172

1335. CL (1-16:0, 2-18:2, 3-16:0, 4-18:2) phospholipase (1-position), mitochondrial membrane (t_0550)
   cardiolipin (1-16:0, 2-18:2, 3-16:0, 4-18:2) + H2O => monolysocardiolipin (2-18:2, 3-16:0, 4-18:2) + H+ + palmitate  (mitochondrial membrane)

1336. palmitate transport, mitochondrial membrane-cytoplasm (r_3678)
   palmitate [mitochondrial membrane] <=> palmitate [cytoplasm]
   Note: Modeling reaction required for intercellular transport, gene unknown

1337. fatty acid transport (r_1774)
   palmitate [cytoplasm] <=> palmitate [peroxisome]
   Note: Modeling reaction required for intercellular transport, gene unknown

1338. hexadecanoate (n-C16:0) transport (r_1835)
   palmitate [extracellular] <=> palmitate [cytoplasm]
   Note: Modeling reaction required for intercellular transport, gene unknown

1339. palmitate transport, cytoplasm-ER membrane (r_3510)
   palmitate [cytoplasm] <=> palmitate [endoplasmic reticulum membrane]
   Note: Modeling reaction required for intercellular transport, gene unknown

1340. palmitate transport, cell envelope-cytoplasm (r_3608)
   palmitate [cell envelope] <=> palmitate [cytoplasm]
   Note: Modeling reaction required for intercellular transport, gene unknown

1341. palmitate [cytoplasm] SLIME rxn (r_3975)
   palmitate => 0.25542 fatty acid backbone + 0.25643 C16:0 chain  (cytoplasm)
   Note: SLIME reaction

1342. CL (1-16:0, 2-18:2, 3-16:0, 4-18:2) phospholipase (3-position), mitochondrial membrane (t_0603)
   cardiolipin (1-16:0, 2-18:2, 3-16:0, 4-18:2) + H2O => monolysocardiolipin (1-16:0, 2-18:2, 4-18:2) + H+ + palmitate  (mitochondrial membrane)

1343. cardiolipin (1-16:0, 2-18:2, 3-16:0, 4-18:2) SLIME rxn (t_1594)
   cardiolipin (1-16:0, 2-18:2, 3-16:0, 4-18:2) [mitochondrial membrane] => 0.56088 C18:2 chain [cytoplasm] + 1.4019 cardiolipin backbone [mitochondrial membrane] + 0.51284 C16:0 chain [cytoplasm]

1344. CL synthase (1-18:0, 2-18:2, 3-16:0, 4-18:2), mitochondrial membrane (t_0498)
   CDP-diacylglycerol (1-18:0, 2-18:2) + phosphatidylglycerol (1-16:0, 2-18:2) => cardiolipin (1-18:0, 2-18:2, 3-16:0, 4-18:2) + H+ + CMP  (mitochondrial membrane)
   Genes: RHTO_02172

1345. CL (1-18:0, 2-18:2, 3-16:0, 4-18:2) phospholipase (1-position), mitochondrial membrane (t_0551)
   cardiolipin (1-18:0, 2-18:2, 3-16:0, 4-18:2) + H2O => monolysocardiolipin (2-18:2, 3-16:0, 4-18:2) + H+ + stearate  (mitochondrial membrane)

1346. CL (1-18:0, 2-18:2, 3-16:0, 4-18:2) phospholipase (3-position), mitochondrial membrane (t_0604)
   cardiolipin (1-18:0, 2-18:2, 3-16:0, 4-18:2) + H2O => monolysocardiolipin (1-18:0, 2-18:2, 4-18:2) + H+ + palmitate  (mitochondrial membrane)

1347. cardiolipin (1-18:0, 2-18:2, 3-16:0, 4-18:2) SLIME rxn (t_1601)
   cardiolipin (1-18:0, 2-18:2, 3-16:0, 4-18:2) [mitochondrial membrane] => 0.56088 C18:2 chain [cytoplasm] + 1.4299 cardiolipin backbone [mitochondrial membrane] + 0.25642 C16:0 chain [cytoplasm] + 0.28448 C18:0 chain [cytoplasm]

1348. CL synthase (1-18:2, 2-18:2, 3-16:0, 4-18:2), mitochondrial membrane (t_0499)
   CDP-diacylglycerol (1-18:2, 2-18:2) + phosphatidylglycerol (1-16:0, 2-18:2) => cardiolipin (1-18:2, 2-18:2, 3-16:0, 4-18:2) + H+ + CMP  (mitochondrial membrane)
   Genes: RHTO_02172

1349. CL (1-18:2, 2-18:2, 3-16:0, 4-18:2) phospholipase (1-position), mitochondrial membrane (t_0552)
   cardiolipin (1-18:2, 2-18:2, 3-16:0, 4-18:2) + H2O => linoleate + monolysocardiolipin (2-18:2, 3-16:0, 4-18:2) + H+  (mitochondrial membrane)

1350. CL (1-18:2, 2-18:2, 3-16:0, 4-18:2) phospholipase (3-position), mitochondrial membrane (t_0605)
   cardiolipin (1-18:2, 2-18:2, 3-16:0, 4-18:2) + H2O => monolysocardiolipin (1-18:2, 2-18:2, 4-18:2) + H+ + palmitate  (mitochondrial membrane)

1351. cardiolipin (1-18:2, 2-18:2, 3-16:0, 4-18:2) SLIME rxn (t_1616)
   cardiolipin (1-18:2, 2-18:2, 3-16:0, 4-18:2) [mitochondrial membrane] => 0.84132 C18:2 chain [cytoplasm] + 1.4259 cardiolipin backbone [mitochondrial membrane] + 0.25642 C16:0 chain [cytoplasm]

1352. CL synthase (1-18:3, 2-18:2, 3-16:0, 4-18:2), mitochondrial membrane (t_0500)
   CDP-diacylglycerol (1-18:3, 2-18:2) + phosphatidylglycerol (1-16:0, 2-18:2) => cardiolipin (1-18:3, 2-18:2, 3-16:0, 4-18:2) + H+ + CMP  (mitochondrial membrane)
   Genes: RHTO_02172

1353. CL (1-18:3, 2-18:2, 3-16:0, 4-18:2) phospholipase (1-position), mitochondrial membrane (t_0553)
   cardiolipin (1-18:3, 2-18:2, 3-16:0, 4-18:2) + H2O => linolenate + monolysocardiolipin (2-18:2, 3-16:0, 4-18:2) + H+  (mitochondrial membrane)

1354. CL (1-18:3, 2-18:2, 3-16:0, 4-18:2) phospholipase (3-position), mitochondrial membrane (t_0606)
   cardiolipin (1-18:3, 2-18:2, 3-16:0, 4-18:2) + H2O => monolysocardiolipin (1-18:3, 2-18:2, 4-18:2) + H+ + palmitate  (mitochondrial membrane)

1355. cardiolipin (1-18:3, 2-18:2, 3-16:0, 4-18:2) SLIME rxn (t_1626)
   cardiolipin (1-18:3, 2-18:2, 3-16:0, 4-18:2) [mitochondrial membrane] => 0.56088 C18:2 chain [cytoplasm] + 0.27843 C18:3 chain [cytoplasm] + 1.4239 cardiolipin backbone [mitochondrial membrane] + 0.25642 C16:0 chain [cytoplasm]

1356. CL synthase (1-16:0, 2-18:3, 3-16:0, 4-18:2), mitochondrial membrane (t_0501)
   CDP-diacylglycerol (1-16:0, 2-18:3) + phosphatidylglycerol (1-16:0, 2-18:2) => cardiolipin (1-16:0, 2-18:3, 3-16:0, 4-18:2) + H+ + CMP  (mitochondrial membrane)
   Genes: RHTO_02172

1357. CL (1-16:0, 2-18:3, 3-16:0, 4-18:2) phospholipase (1-position), mitochondrial membrane (t_0554)
   cardiolipin (1-16:0, 2-18:3, 3-16:0, 4-18:2) + H2O => monolysocardiolipin (2-18:3, 3-16:0, 4-18:2) + H+ + palmitate  (mitochondrial membrane)

1358. CL (1-16:0, 2-18:3, 3-16:0, 4-18:2) phospholipase (3-position), mitochondrial membrane (t_0607)
   cardiolipin (1-16:0, 2-18:3, 3-16:0, 4-18:2) + H2O => monolysocardiolipin (1-16:0, 2-18:3, 4-18:2) + H+ + palmitate  (mitochondrial membrane)

1359. cardiolipin (1-16:0, 2-18:3, 3-16:0, 4-18:2) SLIME rxn (t_1596)
   cardiolipin (1-16:0, 2-18:3, 3-16:0, 4-18:2) [mitochondrial membrane] => 0.28044 C18:2 chain [cytoplasm] + 0.27843 C18:3 chain [cytoplasm] + 1.3999 cardiolipin backbone [mitochondrial membrane] + 0.51284 C16:0 chain [cytoplasm]

1360. CL synthase (1-18:0, 2-18:3, 3-16:0, 4-18:2), mitochondrial membrane (t_0502)
   CDP-diacylglycerol (1-18:0, 2-18:3) + phosphatidylglycerol (1-16:0, 2-18:2) => cardiolipin (1-18:0, 2-18:3, 3-16:0, 4-18:2) + H+ + CMP  (mitochondrial membrane)
   Genes: RHTO_02172

1361. CL (1-18:0, 2-18:3, 3-16:0, 4-18:2) phospholipase (1-position), mitochondrial membrane (t_0555)
   cardiolipin (1-18:0, 2-18:3, 3-16:0, 4-18:2) + H2O => monolysocardiolipin (2-18:3, 3-16:0, 4-18:2) + H+ + stearate  (mitochondrial membrane)

1362. CL (1-18:0, 2-18:3, 3-16:0, 4-18:2) phospholipase (3-position), mitochondrial membrane (t_0608)
   cardiolipin (1-18:0, 2-18:3, 3-16:0, 4-18:2) + H2O => monolysocardiolipin (1-18:0, 2-18:3, 4-18:2) + H+ + palmitate  (mitochondrial membrane)

1363. cardiolipin (1-18:0, 2-18:3, 3-16:0, 4-18:2) SLIME rxn (t_1605)
   cardiolipin (1-18:0, 2-18:3, 3-16:0, 4-18:2) [mitochondrial membrane] => 0.28044 C18:2 chain [cytoplasm] + 0.27843 C18:3 chain [cytoplasm] + 1.4279 cardiolipin backbone [mitochondrial membrane] + 0.25642 C16:0 chain [cytoplasm] + 0.28448 C18:0 chain [cytoplasm]

1364. CL synthase (1-18:3, 2-18:3, 3-16:0, 4-18:2), mitochondrial membrane (t_0503)
   CDP-diacylglycerol (1-18:3, 2-18:3) + phosphatidylglycerol (1-16:0, 2-18:2) => cardiolipin (1-18:3, 2-18:3, 3-16:0, 4-18:2) + H+ + CMP  (mitochondrial membrane)
   Genes: RHTO_02172

1365. CL (1-18:3, 2-18:3, 3-16:0, 4-18:2) phospholipase (1-position), mitochondrial membrane (t_0556)
   cardiolipin (1-18:3, 2-18:3, 3-16:0, 4-18:2) + H2O => linolenate + monolysocardiolipin (2-18:3, 3-16:0, 4-18:2) + H+  (mitochondrial membrane)

1366. CL (1-18:3, 2-18:3, 3-16:0, 4-18:2) phospholipase (3-position), mitochondrial membrane (t_0609)
   cardiolipin (1-18:3, 2-18:3, 3-16:0, 4-18:2) + H2O => monolysocardiolipin (1-18:3, 2-18:3, 4-18:2) + H+ + palmitate  (mitochondrial membrane)

1367. cardiolipin (1-18:3, 2-18:3, 3-16:0, 4-18:2) SLIME rxn (t_1633)
   cardiolipin (1-18:3, 2-18:3, 3-16:0, 4-18:2) [mitochondrial membrane] => 0.28044 C18:2 chain [cytoplasm] + 0.55686 C18:3 chain [cytoplasm] + 1.4219 cardiolipin backbone [mitochondrial membrane] + 0.25642 C16:0 chain [cytoplasm]

1368. phosphatidylglycerolphosphate synthase (1-18:0, 2-18:2), mitochondrial membrane (t_0448)
   CDP-diacylglycerol (1-18:0, 2-18:2) + glycerol 3-phosphate => 3-(3-sn-phosphatidyl)-sn-glycerol 1-phosphate (1-18:0, 2-18:2) + H+ + CMP  (mitochondrial membrane)
   Genes: RHTO_04998

1369. PGP phosphatase (1-18:0, 2-18:2), mitochondrial membrane (t_0460)
   3-(3-sn-phosphatidyl)-sn-glycerol 1-phosphate (1-18:0, 2-18:2) + H2O => phosphatidylglycerol (1-18:0, 2-18:2) + phosphate  (mitochondrial membrane)
   Genes: RHTO_07538

1370. CL synthase (1-18:0, 2-18:2, 3-18:0, 4-18:2), mitochondrial membrane (t_0504)
   CDP-diacylglycerol (1-18:0, 2-18:2) + phosphatidylglycerol (1-18:0, 2-18:2) => cardiolipin (1-18:0, 2-18:2, 3-18:0, 4-18:2) + H+ + CMP  (mitochondrial membrane)
   Genes: RHTO_02172

1371. CL (1-18:0, 2-18:2, 3-18:0, 4-18:2) phospholipase (1-position), mitochondrial membrane (t_0557)
   cardiolipin (1-18:0, 2-18:2, 3-18:0, 4-18:2) + H2O => monolysocardiolipin (2-18:2, 3-18:0, 4-18:2) + H+ + stearate  (mitochondrial membrane)

1372. CL (1-18:0, 2-18:2, 3-18:0, 4-18:2) phospholipase (3-position), mitochondrial membrane (t_0610)
   cardiolipin (1-18:0, 2-18:2, 3-18:0, 4-18:2) + H2O => monolysocardiolipin (1-18:0, 2-18:2, 4-18:2) + H+ + stearate  (mitochondrial membrane)

1373. cardiolipin (1-18:0, 2-18:2, 3-18:0, 4-18:2) SLIME rxn (t_1603)
   cardiolipin (1-18:0, 2-18:2, 3-18:0, 4-18:2) [mitochondrial membrane] => 0.56088 C18:2 chain [cytoplasm] + 1.458 cardiolipin backbone [mitochondrial membrane] + 0.56896 C18:0 chain [cytoplasm]

1374. CL synthase (1-18:2, 2-18:2, 3-18:0, 4-18:2), mitochondrial membrane (t_0505)
   CDP-diacylglycerol (1-18:2, 2-18:2) + phosphatidylglycerol (1-18:0, 2-18:2) => cardiolipin (1-18:2, 2-18:2, 3-18:0, 4-18:2) + H+ + CMP  (mitochondrial membrane)
   Genes: RHTO_02172

1375. CL (1-18:2, 2-18:2, 3-18:0, 4-18:2) phospholipase (1-position), mitochondrial membrane (t_0558)
   cardiolipin (1-18:2, 2-18:2, 3-18:0, 4-18:2) + H2O => linoleate + monolysocardiolipin (2-18:2, 3-18:0, 4-18:2) + H+  (mitochondrial membrane)

1376. CL (1-18:2, 2-18:2, 3-18:0, 4-18:2) phospholipase (3-position), mitochondrial membrane (t_0611)
   cardiolipin (1-18:2, 2-18:2, 3-18:0, 4-18:2) + H2O => monolysocardiolipin (1-18:2, 2-18:2, 4-18:2) + H+ + stearate  (mitochondrial membrane)

1377. cardiolipin (1-18:2, 2-18:2, 3-18:0, 4-18:2) SLIME rxn (t_1618)
   cardiolipin (1-18:2, 2-18:2, 3-18:0, 4-18:2) [mitochondrial membrane] => 0.84132 C18:2 chain [cytoplasm] + 1.4539 cardiolipin backbone [mitochondrial membrane] + 0.28448 C18:0 chain [cytoplasm]

1378. CL synthase (1-18:3, 2-18:2, 3-18:0, 4-18:2), mitochondrial membrane (t_0506)
   CDP-diacylglycerol (1-18:3, 2-18:2) + phosphatidylglycerol (1-18:0, 2-18:2) => cardiolipin (1-18:3, 2-18:2, 3-18:0, 4-18:2) + H+ + CMP  (mitochondrial membrane)
   Genes: RHTO_02172

1379. CL (1-18:3, 2-18:2, 3-18:0, 4-18:2) phospholipase (1-position), mitochondrial membrane (t_0559)
   cardiolipin (1-18:3, 2-18:2, 3-18:0, 4-18:2) + H2O => linolenate + monolysocardiolipin (2-18:2, 3-18:0, 4-18:2) + H+  (mitochondrial membrane)

1380. CL (1-18:3, 2-18:2, 3-18:0, 4-18:2) phospholipase (3-position), mitochondrial membrane (t_0612)
   cardiolipin (1-18:3, 2-18:2, 3-18:0, 4-18:2) + H2O => monolysocardiolipin (1-18:3, 2-18:2, 4-18:2) + H+ + stearate  (mitochondrial membrane)

1381. cardiolipin (1-18:3, 2-18:2, 3-18:0, 4-18:2) SLIME rxn (t_1628)
   cardiolipin (1-18:3, 2-18:2, 3-18:0, 4-18:2) [mitochondrial membrane] => 0.56088 C18:2 chain [cytoplasm] + 0.27843 C18:3 chain [cytoplasm] + 1.4519 cardiolipin backbone [mitochondrial membrane] + 0.28448 C18:0 chain [cytoplasm]

1382. CL synthase (1-18:0, 2-18:3, 3-18:0, 4-18:2), mitochondrial membrane (t_0507)
   CDP-diacylglycerol (1-18:0, 2-18:3) + phosphatidylglycerol (1-18:0, 2-18:2) => cardiolipin (1-18:0, 2-18:3, 3-18:0, 4-18:2) + H+ + CMP  (mitochondrial membrane)
   Genes: RHTO_02172

1383. CL (1-18:0, 2-18:3, 3-18:0, 4-18:2) phospholipase (1-position), mitochondrial membrane (t_0560)
   cardiolipin (1-18:0, 2-18:3, 3-18:0, 4-18:2) + H2O => monolysocardiolipin (2-18:3, 3-18:0, 4-18:2) + H+ + stearate  (mitochondrial membrane)

1384. CL (1-18:0, 2-18:3, 3-18:0, 4-18:2) phospholipase (3-position), mitochondrial membrane (t_0613)
   cardiolipin (1-18:0, 2-18:3, 3-18:0, 4-18:2) + H2O => monolysocardiolipin (1-18:0, 2-18:3, 4-18:2) + H+ + stearate  (mitochondrial membrane)

1385. cardiolipin (1-18:0, 2-18:3, 3-18:0, 4-18:2) SLIME rxn (t_1608)
   cardiolipin (1-18:0, 2-18:3, 3-18:0, 4-18:2) [mitochondrial membrane] => 0.28044 C18:2 chain [cytoplasm] + 0.27843 C18:3 chain [cytoplasm] + 1.456 cardiolipin backbone [mitochondrial membrane] + 0.56896 C18:0 chain [cytoplasm]

1386. CL synthase (1-18:3, 2-18:3, 3-18:0, 4-18:2), mitochondrial membrane (t_0508)
   CDP-diacylglycerol (1-18:3, 2-18:3) + phosphatidylglycerol (1-18:0, 2-18:2) => cardiolipin (1-18:3, 2-18:3, 3-18:0, 4-18:2) + H+ + CMP  (mitochondrial membrane)
   Genes: RHTO_02172

1387. CL (1-18:3, 2-18:3, 3-18:0, 4-18:2) phospholipase (1-position), mitochondrial membrane (t_0561)
   cardiolipin (1-18:3, 2-18:3, 3-18:0, 4-18:2) + H2O => linolenate + monolysocardiolipin (2-18:3, 3-18:0, 4-18:2) + H+  (mitochondrial membrane)

1388. CL (1-18:3, 2-18:3, 3-18:0, 4-18:2) phospholipase (3-position), mitochondrial membrane (t_0614)
   cardiolipin (1-18:3, 2-18:3, 3-18:0, 4-18:2) + H2O => monolysocardiolipin (1-18:3, 2-18:3, 4-18:2) + H+ + stearate  (mitochondrial membrane)

1389. cardiolipin (1-18:3, 2-18:3, 3-18:0, 4-18:2) SLIME rxn (t_1636)
   cardiolipin (1-18:3, 2-18:3, 3-18:0, 4-18:2) [mitochondrial membrane] => 0.28044 C18:2 chain [cytoplasm] + 0.55686 C18:3 chain [cytoplasm] + 1.4499 cardiolipin backbone [mitochondrial membrane] + 0.28448 C18:0 chain [cytoplasm]

1390. phosphatidylglycerolphosphate synthase (1-18:2, 2-18:2), mitochondrial membrane (t_0449)
   CDP-diacylglycerol (1-18:2, 2-18:2) + glycerol 3-phosphate => 3-(3-sn-phosphatidyl)-sn-glycerol 1-phosphate (1-18:2, 2-18:2) + H+ + CMP  (mitochondrial membrane)
   Genes: RHTO_04998

1391. PGP phosphatase (1-18:2, 2-18:2), mitochondrial membrane (t_0461)
   3-(3-sn-phosphatidyl)-sn-glycerol 1-phosphate (1-18:2, 2-18:2) + H2O => phosphatidylglycerol (1-18:2, 2-18:2) + phosphate  (mitochondrial membrane)
   Genes: RHTO_07538

1392. CL synthase (1-18:2, 2-18:2, 3-18:2, 4-18:2), mitochondrial membrane (t_0509)
   CDP-diacylglycerol (1-18:2, 2-18:2) + phosphatidylglycerol (1-18:2, 2-18:2) => cardiolipin (1-18:2, 2-18:2, 3-18:2, 4-18:2) + H+ + CMP  (mitochondrial membrane)
   Genes: RHTO_02172

1393. CL (1-18:2, 2-18:2, 3-18:2, 4-18:2) phospholipase (1-position), mitochondrial membrane (t_0562)
   cardiolipin (1-18:2, 2-18:2, 3-18:2, 4-18:2) + H2O => linoleate + monolysocardiolipin (2-18:2, 3-18:2, 4-18:2) + H+  (mitochondrial membrane)

1394. CL (1-18:2, 2-18:2, 3-18:2, 4-18:2) phospholipase (3-position), mitochondrial membrane (t_0615)
   cardiolipin (1-18:2, 2-18:2, 3-18:2, 4-18:2) + H2O => linoleate + monolysocardiolipin (1-18:2, 2-18:2, 4-18:2) + H+  (mitochondrial membrane)

1395. cardiolipin (1-18:2, 2-18:2, 3-18:2, 4-18:2) SLIME rxn (t_1621)
   cardiolipin (1-18:2, 2-18:2, 3-18:2, 4-18:2) [mitochondrial membrane] => 1.1218 C18:2 chain [cytoplasm] + 1.4499 cardiolipin backbone [mitochondrial membrane]

1396. CL synthase (1-18:3, 2-18:2, 3-18:2, 4-18:2), mitochondrial membrane (t_0510)
   CDP-diacylglycerol (1-18:3, 2-18:2) + phosphatidylglycerol (1-18:2, 2-18:2) => cardiolipin (1-18:3, 2-18:2, 3-18:2, 4-18:2) + H+ + CMP  (mitochondrial membrane)
   Genes: RHTO_02172

1397. CL (1-18:3, 2-18:2, 3-18:2, 4-18:2) phospholipase (1-position), mitochondrial membrane (t_0563)
   cardiolipin (1-18:3, 2-18:2, 3-18:2, 4-18:2) + H2O => linolenate + monolysocardiolipin (2-18:2, 3-18:2, 4-18:2) + H+  (mitochondrial membrane)

1398. CL (1-18:3, 2-18:2, 3-18:2, 4-18:2) phospholipase (3-position), mitochondrial membrane (t_0616)
   cardiolipin (1-18:3, 2-18:2, 3-18:2, 4-18:2) + H2O => linoleate + monolysocardiolipin (1-18:3, 2-18:2, 4-18:2) + H+  (mitochondrial membrane)

1399. cardiolipin (1-18:3, 2-18:2, 3-18:2, 4-18:2) SLIME rxn (t_1631)
   cardiolipin (1-18:3, 2-18:2, 3-18:2, 4-18:2) [mitochondrial membrane] => 0.84132 C18:2 chain [cytoplasm] + 0.27843 C18:3 chain [cytoplasm] + 1.4479 cardiolipin backbone [mitochondrial membrane]

1400. CL synthase (1-18:3, 2-18:3, 3-18:2, 4-18:2), mitochondrial membrane (t_0511)
   CDP-diacylglycerol (1-18:3, 2-18:3) + phosphatidylglycerol (1-18:2, 2-18:2) => cardiolipin (1-18:3, 2-18:3, 3-18:2, 4-18:2) + H+ + CMP  (mitochondrial membrane)
   Genes: RHTO_02172

1401. CL (1-18:3, 2-18:3, 3-18:2, 4-18:2) phospholipase (1-position), mitochondrial membrane (t_0564)
   cardiolipin (1-18:3, 2-18:3, 3-18:2, 4-18:2) + H2O => linolenate + monolysocardiolipin (2-18:3, 3-18:2, 4-18:2) + H+  (mitochondrial membrane)

1402. CL (1-18:3, 2-18:3, 3-18:2, 4-18:2) phospholipase (3-position), mitochondrial membrane (t_0617)
   cardiolipin (1-18:3, 2-18:3, 3-18:2, 4-18:2) + H2O => linoleate + monolysocardiolipin (1-18:3, 2-18:3, 4-18:2) + H+  (mitochondrial membrane)

1403. cardiolipin (1-18:3, 2-18:3, 3-18:2, 4-18:2) SLIME rxn (t_1640)
   cardiolipin (1-18:3, 2-18:3, 3-18:2, 4-18:2) [mitochondrial membrane] => 0.56088 C18:2 chain [cytoplasm] + 0.55686 C18:3 chain [cytoplasm] + 1.4459 cardiolipin backbone [mitochondrial membrane]

1404. phosphatidylglycerolphosphate synthase (1-18:3, 2-18:2), mitochondrial membrane (t_0450)
   CDP-diacylglycerol (1-18:3, 2-18:2) + glycerol 3-phosphate => 3-(3-sn-phosphatidyl)-sn-glycerol 1-phosphate (1-18:3, 2-18:2) + H+ + CMP  (mitochondrial membrane)
   Genes: RHTO_04998

1405. PGP phosphatase (1-18:3, 2-18:2), mitochondrial membrane (t_0462)
   3-(3-sn-phosphatidyl)-sn-glycerol 1-phosphate (1-18:3, 2-18:2) + H2O => phosphatidylglycerol (1-18:3, 2-18:2) + phosphate  (mitochondrial membrane)
   Genes: RHTO_07538

1406. CL synthase (1-18:3, 2-18:3, 3-18:3, 4-18:2), mitochondrial membrane (t_0512)
   CDP-diacylglycerol (1-18:3, 2-18:3) + phosphatidylglycerol (1-18:3, 2-18:2) => cardiolipin (1-18:3, 2-18:3, 3-18:3, 4-18:2) + H+ + CMP  (mitochondrial membrane)
   Genes: RHTO_02172

1407. CL (1-18:3, 2-18:3, 3-18:3, 4-18:2) phospholipase (1-position), mitochondrial membrane (t_0565)
   cardiolipin (1-18:3, 2-18:3, 3-18:3, 4-18:2) + H2O => linolenate + monolysocardiolipin (2-18:3, 3-18:3, 4-18:2) + H+  (mitochondrial membrane)

1408. CL (1-18:3, 2-18:3, 3-18:3, 4-18:2) phospholipase (3-position), mitochondrial membrane (t_0618)
   cardiolipin (1-18:3, 2-18:3, 3-18:3, 4-18:2) + H2O => linolenate + monolysocardiolipin (1-18:3, 2-18:3, 4-18:2) + H+  (mitochondrial membrane)

1409. cardiolipin (1-18:3, 2-18:3, 3-18:3, 4-18:2) SLIME rxn (t_1642)
   cardiolipin (1-18:3, 2-18:3, 3-18:3, 4-18:2) [mitochondrial membrane] => 0.28044 C18:2 chain [cytoplasm] + 0.83529 C18:3 chain [cytoplasm] + 1.4439 cardiolipin backbone [mitochondrial membrane]

1410. phosphatidylglycerolphosphate synthase (1-16:0, 2-18:3), mitochondrial membrane (t_0451)
   CDP-diacylglycerol (1-16:0, 2-18:3) + glycerol 3-phosphate => 3-(3-sn-phosphatidyl)-sn-glycerol 1-phosphate (1-16:0, 2-18:3) + H+ + CMP  (mitochondrial membrane)
   Genes: RHTO_04998

1411. PGP phosphatase (1-16:0, 2-18:3), mitochondrial membrane (t_0463)
   3-(3-sn-phosphatidyl)-sn-glycerol 1-phosphate (1-16:0, 2-18:3) + H2O => phosphatidylglycerol (1-16:0, 2-18:3) + phosphate  (mitochondrial membrane)
   Genes: RHTO_07538

1412. CL synthase (1-16:0, 2-18:3, 3-16:0, 4-18:3), mitochondrial membrane (t_0513)
   CDP-diacylglycerol (1-16:0, 2-18:3) + phosphatidylglycerol (1-16:0, 2-18:3) => cardiolipin (1-16:0, 2-18:3, 3-16:0, 4-18:3) + H+ + CMP  (mitochondrial membrane)
   Genes: RHTO_02172

1413. CL (1-16:0, 2-18:3, 3-16:0, 4-18:3) phospholipase (1-position), mitochondrial membrane (t_0566)
   cardiolipin (1-16:0, 2-18:3, 3-16:0, 4-18:3) + H2O => monolysocardiolipin (2-18:3, 3-16:0, 4-18:3) + H+ + palmitate  (mitochondrial membrane)

1414. CL (1-16:0, 2-18:3, 3-16:0, 4-18:3) phospholipase (3-position), mitochondrial membrane (t_0619)
   cardiolipin (1-16:0, 2-18:3, 3-16:0, 4-18:3) + H2O => monolysocardiolipin (1-16:0, 2-18:3, 4-18:3) + H+ + palmitate  (mitochondrial membrane)

1415. cardiolipin (1-16:0, 2-18:3, 3-16:0, 4-18:3) SLIME rxn (t_1597)
   cardiolipin (1-16:0, 2-18:3, 3-16:0, 4-18:3) [mitochondrial membrane] => 0.55686 C18:3 chain [cytoplasm] + 1.3978 cardiolipin backbone [mitochondrial membrane] + 0.51284 C16:0 chain [cytoplasm]

1416. CL synthase (1-18:0, 2-18:3, 3-16:0, 4-18:3), mitochondrial membrane (t_0514)
   CDP-diacylglycerol (1-18:0, 2-18:3) + phosphatidylglycerol (1-16:0, 2-18:3) => cardiolipin (1-18:0, 2-18:3, 3-16:0, 4-18:3) + H+ + CMP  (mitochondrial membrane)
   Genes: RHTO_02172

1417. CL (1-18:0, 2-18:3, 3-16:0, 4-18:3) phospholipase (1-position), mitochondrial membrane (t_0567)
   cardiolipin (1-18:0, 2-18:3, 3-16:0, 4-18:3) + H2O => monolysocardiolipin (2-18:3, 3-16:0, 4-18:3) + H+ + stearate  (mitochondrial membrane)

1418. CL (1-18:0, 2-18:3, 3-16:0, 4-18:3) phospholipase (3-position), mitochondrial membrane (t_0620)
   cardiolipin (1-18:0, 2-18:3, 3-16:0, 4-18:3) + H2O => monolysocardiolipin (1-18:0, 2-18:3, 4-18:3) + H+ + palmitate  (mitochondrial membrane)

1419. cardiolipin (1-18:0, 2-18:3, 3-16:0, 4-18:3) SLIME rxn (t_1606)
   cardiolipin (1-18:0, 2-18:3, 3-16:0, 4-18:3) [mitochondrial membrane] => 0.55686 C18:3 chain [cytoplasm] + 1.4259 cardiolipin backbone [mitochondrial membrane] + 0.25642 C16:0 chain [cytoplasm] + 0.28448 C18:0 chain [cytoplasm]

1420. CL synthase (1-18:3, 2-18:3, 3-16:0, 4-18:3), mitochondrial membrane (t_0515)
   CDP-diacylglycerol (1-18:3, 2-18:3) + phosphatidylglycerol (1-16:0, 2-18:3) => cardiolipin (1-18:3, 2-18:3, 3-16:0, 4-18:3) + H+ + CMP  (mitochondrial membrane)
   Genes: RHTO_02172

1421. CL (1-18:3, 2-18:3, 3-16:0, 4-18:3) phospholipase (1-position), mitochondrial membrane (t_0568)
   cardiolipin (1-18:3, 2-18:3, 3-16:0, 4-18:3) + H2O => linolenate + monolysocardiolipin (2-18:3, 3-16:0, 4-18:3) + H+  (mitochondrial membrane)

1422. CL (1-18:3, 2-18:3, 3-16:0, 4-18:3) phospholipase (3-position), mitochondrial membrane (t_0621)
   cardiolipin (1-18:3, 2-18:3, 3-16:0, 4-18:3) + H2O => monolysocardiolipin (1-18:3, 2-18:3, 4-18:3) + H+ + palmitate  (mitochondrial membrane)

1423. cardiolipin (1-18:3, 2-18:3, 3-16:0, 4-18:3) SLIME rxn (t_1634)
   cardiolipin (1-18:3, 2-18:3, 3-16:0, 4-18:3) [mitochondrial membrane] => 0.83529 C18:3 chain [cytoplasm] + 1.4199 cardiolipin backbone [mitochondrial membrane] + 0.25642 C16:0 chain [cytoplasm]

1424. phosphatidylglycerolphosphate synthase (1-18:0, 2-18:3), mitochondrial membrane (t_0452)
   CDP-diacylglycerol (1-18:0, 2-18:3) + glycerol 3-phosphate => 3-(3-sn-phosphatidyl)-sn-glycerol 1-phosphate (1-18:0, 2-18:3) + H+ + CMP  (mitochondrial membrane)
   Genes: RHTO_04998

1425. PGP phosphatase (1-18:0, 2-18:3), mitochondrial membrane (t_0464)
   3-(3-sn-phosphatidyl)-sn-glycerol 1-phosphate (1-18:0, 2-18:3) + H2O => phosphatidylglycerol (1-18:0, 2-18:3) + phosphate  (mitochondrial membrane)
   Genes: RHTO_07538

1426. CL synthase (1-18:0, 2-18:3, 3-18:0, 4-18:3), mitochondrial membrane (t_0516)
   CDP-diacylglycerol (1-18:0, 2-18:3) + phosphatidylglycerol (1-18:0, 2-18:3) => cardiolipin (1-18:0, 2-18:3, 3-18:0, 4-18:3) + H+ + CMP  (mitochondrial membrane)
   Genes: RHTO_02172